Reaction: ent-kaur-15-en-17-oate (MNXM1365609) + NADP(+) (MNXM5) + H2O (WATER) = ent-isokaurene (MNXM2822) + O2 (MNXM735438) + NADPH (MNXM738702)
Not balanced or not checked.
Compounds:
- ent-kaur-15-en-17-oate (MNXM1365609; seedM:cpd23925), C20H29O2, charge -1, SMILES CC1(C)CCCC2(C)C1CCC13C=C(C(=O)[O-])C(CCC12)C3
- NADP(+) (MNXM5; chebi:58349), C21H25N7O17P3, charge -3, SMILES NC(=O)C1=CC=C[N+]([C@@H]2O[C@H](COP(=O)([O-])OP(=O)([O-])OC[C@H]3O[C@@H](N4C=NC5=C4N=CN=C5N)[C@H](OP(=O)([O-])[O-])[C@@H]3O)[C@@H](O)[C@H]2O)=C1
- H2O (WATER; mnx:WATER), H2O, charge 0, SMILES [H]O[H]
- ent-isokaurene (MNXM2822; chebi:50783), C20H32, charge 0, SMILES CC1=C[C@@]23CC[C@@H]4C(C)(C)CCC[C@@]4(C)[C@@H]2CC[C@@H]1C3
- O2 (MNXM735438; chebi:15379), O2, charge 0, SMILES O=O
- NADPH (MNXM738702; chebi:57783), C21H26N7O17P3, charge -4, SMILES NC(=O)C1=CN([C@@H]2O[C@H](COP(=O)([O-])OP(=O)([O-])OC[C@H]3O[C@@H](N4C=NC5=C4N=CN=C5N)[C@H](OP(=O)([O-])[O-])[C@@H]3O)[C@@H](O)[C@H]2O)C=CC1

The same reaction in each source database:
- ModelSEED: NADPH + O2 + H+ + ent-Isokaurene = H2O + NADP + ent-kaur-15-en-17-oate

Names: RXN-12602.c
EC numbers: 1.14.13.-
Source identifiers: ModelSEED rxn23037
MetaNetX MNXR196686
